# Pitx1 (paired-like homeodomain transcription factor 1)

Organism: Mus musculus
Source: TRRUST v2
Content: regulatory links found by sentence-based text mining and checked by hand

Activated targets (3):
- Barx1 (BarH-like homeobox 1): PMID 18082678
- Tbx1 (T-box 1): PMID 18082678
- Tbx4 (T-box 4): PMID 10049363

Repressed targets (2):
- Tert (telomerase reverse transcriptase): PMID 21300782
- Lhb (luteinizing hormone beta): PMID 22865884

Targets, direction not stated (1):
- Fshb (follicle stimulating hormone beta): PMID 18339718
